A compound

## Properties
  Formula: C19H31NO2
  Exact mass: 305.2355
  Mol weight: 305.45

The compound described above: 17beta-Nitro-5alpha-androstane
KEGG compound C15281

## Cross-references
  PubChem: 17396278
  ChEBI: 79783
  J-GLOBAL: J2.793.196K
